The impact of hypoxia in pancreatic cancer invasion and metastasis
The impact of hypoxia in pancreatic cancer invasion and metastasis. Angela Yuen, et al. Hypoxia (Auckl). 2014;2:91-106. PMC5045059, F5

Cell-contact-dependent signaling and paracrine activation of the EGF receptor are coupled under hypoxia to promote invadopodia formation in pancreatic cancer cells.Notes: In pancreatic cancer cells, hypoxia promotes HIF-1α-dependent activation of the Notch signaling pathway, which mediates cell-contact-dependent signaling upon binding of a transmembrane ligand to a transmembrane receptor expressed in adjacent cells. Upon ligand binding, the receptor is cleaved by proteolysis to release a Notch intracellular domain (NIC) that travels to the nucleus (N) and partners with HIF-1α to promote gene transcription. Activation of Notch signaling under hypoxia promotes protease-dependent shedding of the EGF receptor ligand HB-EGF (red). Upon shedding, the transmembrane HB-EGF becomes soluble and signals in autocrine, juxtacrine, or paracrine fashions. Activation of the EGF receptor by soluble HB-EGF promotes invadopodia (depicted in orange) formation and increases cancer cell invasiveness. Adapted with permission from Díaz B, Yuen A, Iizuka S, Higashiyama S, Courtneidge SA. Notch increases the shedding of HB-EGF by ADAM12 to potentiate invadopodia formation in hypoxia. J Cell Biol. 2013;201(2):279–292.Abbreviations: EGF, epidermal growth factor; EGFR, epidermal growth factor receptor; HB-EGF, heparin-binding epidermal growth factor; HIF-1α, hypoxia-inducible factor 1α.

Candidate Mus musculus genes, from OCR of the figure and alias matching: Hif1a, Egfr, Hbegf
